A compound

Properties:
* Formula: C21H30O3
* Exact mass: 330.2195
* Mol weight: 330.46

This compound is 4beta,5beta-Epoxypregnane-3,20-dione.
KEGG compound C15154

Cross-references:
* PubChem: 17396151
* ChEBI: 79672
* J-GLOBAL: J2.793.161H
